Pathway figure: Roles of ceramide and sphingolipids in pancreatic Beta-cell function and dysfunction
Paper: Roles of ceramide and sphingolipids in pancreatic β-cell function and dysfunction. Ebru Boslem, et al. Islets. 2012 May 1;4(3):177-187. PMC3442815, F2

Caption: Figure 2. Sphingolipid synthesis and its subcellular topology. The synthesis of the central sphingolipid, ceramide, begins with the de novo pathway at the surface of the endoplasmic reticulum (ER) and the condensation of palmitoyl-CoA and serine by serine palmitoyl transferase 1 (SPT). Ceramide is transported to the golgi by ceramide transport protein (CERT) where glucosylceramide (GluCer) and sphingomyelin (SM) are synthesized. Ceramide is a precursor for subspecies ceramide-1-phosphate (C-1-P) and galactosylceramide (GalCer) within neutral compartments. GalCer may be sulphated forming sulfatide which associates with insulin crystals within granules. Higher glycosphingolipids (GSLs) such as gangliosides are formed at the trans-golgi then delivered to the plasma membrane (PM) along with ceramide and SM. SM can produce localized increases in ceramide via activation of the sphingomyelinase (SMase) pathway which causes association of ceramide with cholesterol and GSLs in subpools of the PM termed detergent resistant membranes. GSLs, SM and ceramide are degraded to sphingosine (Sph) in the late endosomes and lysosomes. Sphingosine exits the lysosome and may either be salvaged back into ceramide or form sphingosine-1-phosphate (S-1-P), a key lipid signaling intermediate, which can be terminally degraded to ethanolamine phosphate and hexadecenal. Dotted lines indicate salvage/recycling pathways, whereas solid lines signify de novo synthesis. SMase, sphingomyelinase; SMS1/2, sphingomyelin synthase 1/2; GCS, glucosylceramide synthase; CerS, ceramide synthase; GalTase, galactosyltransferase; SK, sphingosine kinase; CK, ceramide kinase; CDase, ceramidase; S1P lyase, sphingosine-1-phosphate lyase; SPPase, sphingosine-1-phosphate phosphatase.
